SCRIB
Type: protein
Organism: Homo sapiens
Identifier: Q14160
Protein name: Protein scribble homolog

Targets:
SCRIB up-regulates Synaptic_vesicle_exocytosis (phenotype) (indirect). PMID 19458197
SCRIB down-regulates the activity of ERK1/2 (protein family) by binding. PMID 20622900
SCRIB is a component of Scribble_complex_DLG1-LLGL1_variant (complex). PMID 23397623
SCRIB is a component of Scribble_complex_DLG2-LLGL1_variant (complex). PMID 23397623
SCRIB is a component of Scribble_complex_DLG2-LLGL2_variant (complex). PMID 23397623
SCRIB is a component of Scribble_complex_DLG3-LLGL1_variant (complex). PMID 23397623
SCRIB is a component of Scribble_complex_DLG3-LLGL2_variant (complex). PMID 23397623
SCRIB is a component of Scribble_complex_DLG4-LLGL1_variant (complex). PMID 23397623
SCRIB is a component of Scribble_complex_DLG4-LLGL2_variant (complex). PMID 23397623
SCRIB is a component of Scribble_complex_DLG5-LLGL1_variant (complex). PMID 23397623
SCRIB is a component of Scribble_complex_DLG5-LLGL2_variant (complex). PMID 23397623